Reaction: FMN + NADPH = Flavin mononucleotide reduced + NADP(+)
Not balanced or not checked.
Compounds:
- FMN (MNXM1364147; chebi:17621), C17H21N4O9P, charge 0, SMILES CC1=C(C)C=C2C(=C1)N=C1C(=O)NC(=O)N=C1N2C[C@H](O)[C@H](O)[C@H](O)COP(=O)(O)O
- NADPH (MNXM738702; chebi:57783), C21H26N7O17P3, charge -4, SMILES NC(=O)C1=CN([C@@H]2O[C@H](COP(=O)([O-])OP(=O)([O-])OC[C@H]3O[C@@H](N4C=NC5=C4N=CN=C5N)[C@H](OP(=O)([O-])[O-])[C@@H]3O)[C@@H](O)[C@H]2O)C=CC1
- Flavin mononucleotide reduced (MNXM162674; biggM:fmnRD)
- NADP(+) (MNXM5; chebi:58349), C21H25N7O17P3, charge -3, SMILES NC(=O)C1=CC=C[N+]([C@@H]2O[C@H](COP(=O)([O-])OP(=O)([O-])OC[C@H]3O[C@@H](N4C=NC5=C4N=CN=C5N)[C@H](OP(=O)([O-])[O-])[C@@H]3O)[C@@H](O)[C@H]2O)=C1

The same reaction in each source database:
- BiGG: Nicotinamide adenine dinucleotide phosphate + Flavin mononucleotide reduced C17H21N4O9P = FMN C17H19N4O9P + H+ + Nicotinamide adenine dinucleotide phosphate - reduced

Names: FMN reductase NADPH dependent

Source identifiers: BiGG FMNRy
MetaNetX MNXR99608
